RHEA:17049: 3-demethylubiquinol 3-O-methyltransferase

Enzyme classification: EC 2.1.1.64, 3-demethylubiquinol 3-O-methyltransferase
Equation: 3-demethylubiquinol-9 + S-adenosyl-L-methionine = ubiquinol-9 + S-adenosyl-L-homocysteine + H(+)
Participants:
- 3-demethylubiquinol-9: CHEBI:84423; formula C53H82O4, charge 0; SMILES COc1c(O)c(O)c(C)c(C/C=C(\C)CC/C=C(\C)CC/C=C(\C)CC/C=C(\C)CC/C=C(\C)CC/C=C(\C)CC/C=C(\C)CC/C=C(\C)CCC=C(C)C)c1O
- S-adenosyl-L-methionine [S-adenosyl-L-methionine zwitterion]: CHEBI:59789; formula C15H23N6O5S, charge 1; SMILES C[S+](CC[C@H]([NH3+])C(=O)[O-])C[C@H]1O[C@@H](n2cnc3c(N)ncnc32)[C@H](O)[C@@H]1O
- ubiquinol-9: CHEBI:84424; formula C54H84O4, charge 0; SMILES COc1c(O)c(C)c(C/C=C(\C)CC/C=C(\C)CC/C=C(\C)CC/C=C(\C)CC/C=C(\C)CC/C=C(\C)CC/C=C(\C)CC/C=C(\C)CCC=C(C)C)c(O)c1OC
- S-adenosyl-L-homocysteine [S-adenosyl-L-homocysteine zwitterion]: CHEBI:57856; formula C14H20N6O5S, charge 0; SMILES Nc1ncnc2c1ncn2[C@@H]1O[C@H](CSCC[C@H]([NH3+])C(=O)[O-])[C@@H](O)[C@H]1O
- H(+) [hydron]: CHEBI:15378; formula H, charge 1; SMILES [H+]
Reaction SMILES (left to right): COC1=C(O)C(C/C=C(\C)CC/C=C(\C)CC/C=C(\C)CC/C=C(\C)CC/C=C(\C)CC/C=C(\C)CC/C=C(\C)CC/C=C(\C)CCC=C(C)C)=C(C)C(O)=C1O.C[S+](CC[C@H]([NH3+])C(=O)[O-])C[C@H]1O[C@@H](N2C=NC3=C2N=CN=C3N)[C@H](O)[C@@H]1O>>COC1=C(OC)C(O)=C(C/C=C(\C)CC/C=C(\C)CC/C=C(\C)CC/C=C(\C)CC/C=C(\C)CC/C=C(\C)CC/C=C(\C)CC/C=C(\C)CCC=C(C)C)C(C)=C1O.NC1=NC=NC2=C1N=CN2[C@@H]1O[C@H](CSCC[C@H]([NH3+])C(=O)[O-])[C@@H](O)[C@H]1O.[H+]
Status: approved, chemically balanced.
Gene Ontology function: GO:0061542 3-demethylubiquinol 3-O-methyltransferase activity
Cross-references: MetaCyc 2.1.1.64-RXN; KEGG R07235
Specific form of: a 3-demethylubiquinol + S-adenosyl-L-methionine = a ubiquinol + S-adenosyl-L-homocysteine + H(+) (RHEA:44380)

Literature: PMID:863914
